EC 3.4.21.53: Endopeptidase La (BRENDA) (part 11 of 15)
Reaction: hydrolysis of proteins in presence of ATP

Variants (continued):
- Q220C (site-directed mutagenesis, the mutant reproducibly yields fast and robust intermolecular disulfide crosslinking. The cysteine-based disulfide crosslinking is responsible for the formation of the SDS-resistant dimers); Escherichia coli [Brown 2018]
- R164A (site-directed mutagenesis, mutation of a HI(CC) domain residue, helix H3, the mutant shows highly reduced ATPase activity in presence of beta-casein compared to the wild-type); Escherichia coli [Kudzhaev 2015]
- R164A (site-directed mutagenesis, the ATPase activity of the mutant is markedly reduced compared to the wild-type enzyme, thhe mutant retains the ability to hydrolyze PepTBE in the absence of effectors); Escherichia coli [Andrianova 2014]
- R192A (site-directed mutagenesis, mutation of a HI(CC) domain residue, the mutant shows highly reduced ATPase activity in presence of beta-casein compared to the wild-type); Escherichia coli [Kudzhaev 2015]
- R305A (2% of wild-type peptidase activity); Thermoplasma acidophilum [Besche 2004b]
- R306E/K308E/K310E/K311E (site-directed mutagenesis, the mutant demonstrates significantly reduced DNA binding capabilities compared to wild-type enzyme. The Lon mutant does not restore cell length in the lon-/- strain, cells remained filamentous); Escherichia coli [Karlowicz 2017]
- R375A (112% of wild-type peptidase activity); Thermoplasma acidophilum [Besche 2004b]
- R382A (6% of wild-type peptidase activity); Thermoplasma acidophilum [Besche 2004b]
- R536/R584 paddle-like movement of R536/R584 induced by the ATPase cycle at the groove may play an important role in substrate degradation; Meiothermus taiwanensis [Lin 2016]
- R542A (site-directed mutagenesis, the mutant completely loses its ability to hydrolyze ATP, the mutant retains the ability to hydrolyze PepTBE in the absence of effectors); Escherichia coli [Andrianova 2014]
- R563A site-directed mutagenesis; Meiothermus taiwanensis [Lin 2016]
- R584A site-directed mutagenesis; Meiothermus taiwanensis [Lin 2016]
- S1015A (constructed Lon mutant); Saccharomyces cerevisiae [van Dijl 1998]
- S1015A (site-directed mutagenesis); Saccharomyces cerevisiae [Wagner 1997, Teichmann 1996]
- S509A (loss of enzymic activity); Archaeoglobus fulgidus [Botos 2005]
- S525A (loss of peptidase activity, retention of ATPase activity and oligomerization to hexamer); Thermoplasma acidophilum [Besche 2004a]
- S652C (site-directed mutagenesis); Infectious bursal disease virus [Birghan 2000]
- S654A (site-directed mutagenesis, LonS654A is no longer able to be phosphorylated and the mutant loses its virulence. Pathogenicity can fully be restored by addition of exogenous wild-type N-terminally His-tagged HrpG, although not by C-terminally His-tagged HrpG); Xanthomonas citri pv. citri [Zhou 2018]
- S654D (site-directed mutagenesis, the mutant partially retaines its pathogenicity); Xanthomonas citri pv. citri [Zhou 2018]
- S654E (site-directed mutagenesis, the mutant retaines its pathogenicity); Xanthomonas citri pv. citri [Zhou 2018]
- S675A (constructed mutation of the active site region); Mycolicibacterium smegmatis [Roudiak 1998, Rudyak 2001]
- S675C (constructed mutation of the active site region); Mycolicibacterium smegmatis [Roudiak 1998]
- S675T (constructed mutation of the active site region); Mycolicibacterium smegmatis [Roudiak 1998]
- S678A (site-directed mutagenesis); Meiothermus taiwanensis [Su 2016]
- S679A (complete loss of activity. Mutant is not capable of restoring the secB cold sensitive phenotype, indicating that the deleterious effect of Lon in the secB mutant is due to its protease activity); Escherichia coli [Sakr 2010]
- S679A (inactive, intersubunit domain-domain interactions between ATPase and proteolytic sites by complementation); Escherichia coli [Rotanova 2006]
- S679A (interaction analysis with thrombin-derived aptamers, overview); Escherichia coli [Spiridonova 2015]
- S679A (proteolytically inactive); Escherichia coli [Patterson-Ward 2009]
- S679A (proteolytically inactive, but wild-type-like intrinsic and peptide-stimulated ATPase activitiy. Two-step peptide S4 binding event, where a conformational change occurs after a rapid equilibrium peptide binding step); Escherichia coli [Patterson-Ward 2007]
- S679A (site-directed mutagenesis); Escherichia coli [Teichmann 1996]
- S679A (site-directed mutagenesis, the Lon trapping variant is able to translocate substrates but unable to degrade them, it is established and used for substrate determinations by mass spectrometry); Escherichia coli [Arends 2018]
- S679A (site-directed mutagenesis, the S679A mutation destabilizes the enzyme conformation that is active in relieving stress); Escherichia coli [Wohlever 2014]
- S679W (proteolytically inactive mutant. ATPase activity is affected by a variety of mutations generated at the vicinity of the proteolytic site Ser 679. Mutation of the ATP-binding site abolishes both the ATPase and protease activities of lon); Escherichia coli [Lee 2008]
- S679W (proteolytically inactive, but wild-type-like intrinsic and peptide-stimulated ATPase activitiy. Two-step peptide S4 binding event, where a conformational change occurs after a rapid equilibrium peptide binding step); Escherichia coli [Patterson-Ward 2007]
- S680A (displays both intrinsic and peptide-stimulated ATP hydrolysis activity comparable to that of the wild-type enzyme but is unable to catalyze peptide bond hydrolysis. Active site serine is required for interaction of inhibitor with lon); Salmonella enterica subsp. enterica serovar Typhimurium [Frase 2007]
- S684A (site-directed mutagenesis, catalytic site mutant); Azorhizobium caulinodans [Nakajima 2012]
- S690A (site-directed mutagenesis); Infectious bursal disease virus [Birghan 2000]
- S714A (mutation of the predicted catalytic site serine residue. Mutant does not show catalytic activity. In presence of ATP, mutant exhibits a chaperone-like activity by inhibiting the aggregation of insulin beta-chain); Borreliella burgdorferi [Coleman 2009]
- S743A (point mutant at the center of the protease catalytic domain); Homo sapiens [Omi 2008]
- S855A (site-directed mutagenesis); Homo sapiens [Botos 2003]
- S855A (site-directed mutagenesis, a proteolytically inactive hLon mutant which retains near wild-type levels of ATPase activity); Homo sapiens [Kereiche 2016]
- S855A (the Lon mutant, which lacks both ATPase and proteolytic activity, still maintains DNA binding activity but, in this case, does not undergo conformational changes); Homo sapiens [Pinti 2016]
- S855A site-directed mutagenesis, the mutant shows 78% of wild-type ATPase activity, no protease activity, and 0.35fold of the activation by beta-casein compared to the wild-type enzyme; Homo sapiens [Ambro 2014]
- S885A (site-directed mutagenesis, three-dimensional structure of the ADP-bound Lon S885A mutant obtained by electron microscopy as a result of preliminary negative staining studies); Homo sapiens [Kereiche 2014]
- several truncated constructs of Meiothermus taiwanensis LonA (MtaLonA) without the LAN domain are prepared for crystallization. The DELTAhairpin mutant loses allosteric stimulation of ATPase activity by substrate or inhibitor. DELTALoop-2 mutant, which can degrade casein but has a defective Ig2-translocating activity, shows a wild-type-like ATPase stimulation by casein, but the mutant exhibits a severely reduced ATPase allostery by Ig2 Meiothermus taiwanensis; Meiothermus taiwanensis [Lin 2016]
- T534A (retains significant proteolytic activity); Archaeoglobus fulgidus [Rotanova 2006]
- T704A (retains significant proteolytic activity); Escherichia coli [Rotanova 2006]
- T880V site-directed mutagenesis, the mutant shows 46% of wild-type ATPase activity, 107% of wild-type protease activity, and 3.28fold of the activation by beta-casein compared to the wild-type enzyme; Homo sapiens [Ambro 2014]
- T91A mutation results in the accumulation of precursor; Pyrococcus abyssi [OBrien 2010]
- the lon protease of Pyrococcus abyssi is interupted by an intein. The intein splices essentially to completion when over-expressed in Escherichia coli. Blocking the first step of splicing with a Cys1 to Ala mutation or step two of splicing with a Ser+1 to Ala mutation leads to the accumulation of precursor. Substitution of Ser+1 with Thr results in precursor, whereas substitution to Cys results in efficient splicing. The influence of the flanking extein residues on splicing efficiency is as follows. Mutation of Gly+2, Gly+3, Gly+5 or Gly+2/Gly+3 to Ala results mostly in splicing, but mutation of Gly+2 also results in the accumulation of branched-ester intermediate. The identity of the C-terminal residue of the N-extein seems less important, as mutation of Gln1 to Asn, Ala, Glu or Gly results in efficient splicing Pyrococcus abyssi; Pyrococcus abyssi [OBrien 2010]
- V217A/Q220A (site-directed mutagenesis, residues Val217 and Gln220 are present in a region predicted to form intermolecular coiled coils between hexamers, the Lon mutant variant (LonVQ) forms a dodecamer with increased stability compared to wild-type. The dodecamer is active, but it exhibits alterations in substrate selection and/or degradation. Mutant LonVQ is altered in recognition of dodecamer-sensitive substrates in vivo); Escherichia coli [Brown 2018]
- V217C (site-directed mutagenesis, the mutant reproducibly yields fast and robust intermolecular disulfide crosslinking. The cysteine-based disulfide crosslinking is responsible for the formation of the SDS-resistant dimers); Escherichia coli [Brown 2018]
- V378I (naturally occurring conservative mutation); Salmonella enterica subsp. enterica serovar Typhimurium [Frase 2006]
- W770A site-directed mutagenesis, the mutant shows 98.5% of wild-type ATPase activity, 6.4% of wild-type protease activity, and 0.305fold of the activation by beta-casein compared to the wild-type enzyme; Homo sapiens [Ambro 2014]
- W770P site-directed mutagenesis, the mutant shows 123% of wild-type ATPase activity, 55.3% of wild-type protease activity, and 0.64fold of the activation by beta-casein compared to the wild-type enzyme; Homo sapiens [Ambro 2014]
- Y294A (site-directed mutagenesis, mutation of a HI(CC) domain residue, the mutant shows highly reduced ATPase activity in presence of beta-casein compared to the wild-type); Escherichia coli [Kudzhaev 2015]
- Y397G (site-directed mutagenesis); Meiothermus taiwanensis [Su 2016]
- Y397G/I398G (site-directed mutagenesis, the mutant fails to degrade alpha-casein with Mg2+ and ATP. The Mg2+-activated double mutant showed wild-type-like ATP-independent proteolysis); Meiothermus taiwanensis [Su 2016]
- Y398A (site-directed mutagenesis, the mutant has basal ATP-hydrolysis activity similar to wild-type Lon, but displays substantially reduced rates of ATP hydrolysis in the presence of sul20- or beta20-tagged substrates); Escherichia coli [Wohlever 2014]

Subunits:
- Lon protease specifically binds single stranded DNAs with a propensity for forming parallel G-quartets. Lon binding to the 24-base oligomer LSPas, AATAATGTGTTAGTTGGGGGGTGA is primarily driven by enthalpy change associated with a significant reduction in heat capacity. The Lon-LSPas complex shows a considerable enhancement in thermal stability. Lon binding to an 8-base G-rich core sequence, TG6T is entropically driven with a relatively negligible change in heat capacity; Homo sapiens [Chen 2008]
- Mg2+-dependent activation and hexamerization of the Lon AAA+ protease. Role of the protease domains in the oligomerization and activity of LonA, overview; Meiothermus taiwanensis [Su 2016]
- compared with hexamers, enzyme dodecamers are much less active in degrading large substrates but equally active in degrading small substrates; Escherichia coli [Vieux 2013]
- each Lon monomer contains three functional subregions: the N domain, AAA+ ATPase module, and a protease domain. The ATPase and protease domains are the most well-conserved regions of Lon; Escherichia coli [Brown 2018]
- electron-microscope analysis, enzyme has a six-membered, ring-shaped structure with a central cavity. Side-on view shows a two-layered structure; Escherichia coli [Park 2006]
- enzyme Ec-Lon subunit includes an ATPase component and a proteolytic component (AAA+ module and P-domain, respectively), as well as a noncatalytic region formed by the N-terminal (N) domain and an inserted alpha-helical (HI(CC)) domain. This region is unique for AAA+ proteins. The C-terminal part of the HI(CC) domain has an allosteric effect on the efficiency of the functioning of both ATPase and proteolytic sites of the enzyme, while the coiled-coil (CC) fragment of this domain interacts with the protein substrate. The HI(CC) domain is not essential for the formation of the ATPase center of Ec-Lon protease, but still has an effect on the functional efficiency of this center. Detailed analysis and comparisons of primary and secondary structures of the HI(CC) domain in AAA* proteases, overview; Escherichia coli [Kudzhaev 2015]
- enzyme binds GT-rich sequences found in the heavy strand of mitochondrial DNA and also interacts specifically with GU-rich RNA. Nucleotide inhibition and protein substrate stimulation coordinately regulate DNA binding; Homo sapiens [Liu 2004]
- isolated proteolytic domain LonP, obtained by limited proteolysis, exhibits both peptidase and proteolytic activity, but cleaves large protein substrates at a significantly lower rate than the full size protease. LonAP fragment, containing both the ATPase and the proteolytic domains, retains almost all of the enzymawtic properties of the full-size protein. both LonP and LonAP predominantly form dimers unlike the native protease Lon functioning as a tetramer; Escherichia coli [Vasilyeva 2004]
- model on the quaternary structure of the full-length enzyme protein; Homo sapiens [Kereiche 2016]
- protein consists of an N-terminal domain, a central ATPase domain which includes a sensor- and substrate-discrimination domain, and a C-terminal protease domain; Brevibacillus thermoruber [Lee 2004a]
- quaternary enzyme structure, modelling, overview; Meiothermus taiwanensis [Li 2013]
- the ATPase fragment isolated after chymotryptic digestion of the protein has no ATPase activity in spite of its ability to bind nucleotides. It is monomeric in solution. The isolated monomeric proteolytic fragment does not display proteolytic activity. The intact ATPase/proteolytic fragment forms dimers and tetramers and exhibits properties of a non-processive protease and show ATPase activity with self-degradation upon ATP hydrolysis; Escherichia coli [Melnikov 2008]
- the Ec-Lon subunit comprises N-terminal non-catalytic region, ATPase module and proteolytic domain (serine-lysine endopeptidase); Escherichia coli [Spiridonova 2015]
- the enzyme has two domains: the N-terminal ATPase domain with chaperone-like properties and the C-terminal proteolytic domain specific for the ATP-dependent protease family; Arabidopsis thaliana [Smakowska 2014]
- the inserted alpha-helical HI(CC) domain is necessary for the formation of the ATPase center of the Ec-Lon protease and its correct functioning; Escherichia coli [Kudzhaev 2017]
- while proteolytic activity is restricted at the P domain, chaperone activity is mediated by the ATP-binding domain and the N-terminal domain; Thermococcus onnurineus [Pinti 2016]
- x * 77000, recombinant His-tagged Lon-like-Ms, SDS-PAGE; Methanobrevibacter smithii [Pei 2016]
- x * 83000, recombinant enzyme, SDS-PAGE; Escherichia coli [Fishovitz 2017]
- x * 88800, calculated; Pseudomonas amygdali pv. tabaci [Yang 2011]
- x * 89000, Lon, SDS-PAGE; Pseudomonas aeruginosa [Takaya 2008]
- x * 90000, SDS-PAGE; Brevibacillus thermoruber [Lee 2004b]
- x * 90700, calculated and SDS-PAGE; Borreliella burgdorferi [Coleman 2009]
- dimer; Mycolicibacterium smegmatis [Rotanova 2006]
- dodecamer (hexamers of Escherichia coli Lon also interact to form a dodecamer at physiological protein concentrations, the dodecamer shows a prolate structure with the protease chambers at the distal ends and a matrix of N domains forming an equatorial hexamer-hexamer interface, with portals of about 45 A providing access to the enzyme lumen); Escherichia coli [Vieux 2013]
- dodecamer (the larger assembly has decreased ATPase activity and displays substrate-specific alterations in degradation compared to the hexamer. The enzyme dodecamer successfully completes many of the Lon protease's important regulatory functions while modifying substrate choice, perhaps to better manage protein quality control under conditions such as UV, heat, and oxidative stress. Identification of N domain interactions underlying Lon dodecamer formation. The Lon N domains are primarily responsible for dodecamer formation, the Lon dodecamer forms via putative N domain coiled-coil interactions. Analytical ultracentrifugation); Escherichia coli [Brown 2018]
- heptamer; Saccharomyces cerevisiae [Teichmann 1996]
- heptamer (7 * 117000, SDS-PAGE); Saccharomyces cerevisiae [Stahlberg 1999]
- heptamer (cryoelectron microscopy); Homo sapiens, Saccharomyces cerevisiae [Lee 2006b]
- heptamer (cryoelectron microscopy and analytic ultracentrifugation); Saccharomyces cerevisiae [Lee 2008]
- heptamer (electron microscopic image analysis); Saccharomyces cerevisiae [Rotanova 2006]
- heptamer (maize Lon can form a heptameric ring similar to that of yeast Lon. Enzyme with considerably less stability than other mitochondrial Lon proteases. Properties compared with ATP-dependent proteases from different sources); Zea mays [Mertova 2002]
- heptamer (ring-shaped protease with seven flexible subunits, ultracentrifugation thus showed lon to be a heptamer, in excellent agreement with the STEM analysis); Saccharomyces cerevisiae [Stahlberg 1999]
- hexamer; Mycolicibacterium smegmatis, Escherichia coli, Thermococcus onnurineus [Rudyak 2001, Rotanova 2006, Karlowicz 2017, An 2015]
- hexamer (6 * 105000, SDS-PAGE); Rattus norvegicus, Saccharomyces cerevisiae [Kutejova 1993]
- hexamer (6 * 106000, human, calculated from amino acid sequence); Escherichia coli, Saccharomyces cerevisiae [Suzuki 1995]
- hexamer (6 * 120000, SDS-PAGE); Saccharomyces cerevisiae [Kutejova 1993]
- hexamer (6 * 120000, Saccharomyces cerevisiae, SDS-PAGE); Rattus norvegicus, Saccharomyces cerevisiae [Kutejova 1993]
- hexamer (6 * 65856, calculated); Thermococcus onnurineus [An 2010]
- hexamer (6 * 72000, SDS-PAGE); Thermoplasma acidophilum [Besche 2004b]
- hexamer (6 * 72000, calculated); Thermoplasma acidophilum [Besche 2004a]
- hexamer (6 * 90000, SDS-PAGE, 6 * 88000, calculated); Brevibacillus thermoruber [Lee 2004a]
- hexamer (Mg2+-activated LonA forms an open hexameric chamber without nucleotide); Meiothermus taiwanensis [Su 2016]
- hexamer (active enzyme form, modeling of the structure of the human mitochondrial Lon hexamer, overview); Homo sapiens [Pinti 2016]
- hexamer (analytical ultracentrifugation); Mycolicibacterium smegmatis [Lee 2008]
- hexamer (crystallography); Archaeoglobus fulgidus, Escherichia coli [Rotanova 2006, Tsilibaris 2006]
- hexamer (electron microscopy); Escherichia coli [Lee 2008, Lee 2006b]
- hexamer (gel filtration and glutaraldehyde crosslinking); Homo sapiens [Garcia-Nafria 2010]
- hexamer (gel filtration, sedimentation velocity experiments and cross-linking of intact and truncated species); Brevibacillus thermoruber [Rotanova 2006]
- hexamer (hLon has a unique three-dimensional structure, in which the proteolytic and ATP-binding domains (AP-domain) form a hexameric chamber, while the N-terminal domain is arranged as a trimer of dimers. These two domains are linked by a narrow trimeric channel composed likely of coiled-coil helices. In the presence of AMP-PNP, the AP-domain has a closedring conformation and its N-terminal entry gate appears closed, but in ADP binding, it switches to a lock-washer conformation and its N-terminal gate opens, which is accompanied by a rearrangement of the N-terminal domain. hLon's N-terminal domains are crucial for the overall structure of the hLon, maintaining a conformation allowing its proper functioning. Domain structure, overview); Homo sapiens [Kereiche 2016]
- hexamer (negative stain electron microscopy, crystallography of the proteolytic domain); Escherichia coli [Rotanova 2006]
- hexamer or heptamer (stabilized by Mg2+ and ADP bound to the ATPase region); Homo sapiens [Kereiche 2014]
- homohexamer; Escherichia coli [Vieux 2013, Kudzhaev 2015, Spiridonova 2015]
- homohexamer (Lon assembles into a barrel-shaped homohexamer with the proteolytic active sites sequestered in an internal chamber, largely inaccessible to folded proteins. This architecture serves to prevent degradation of non-substrate proteins. Analysis of hexamer-hexamer interactions, usage of an ellipsoidal electron density map sufficient to model two barrel-shaped hexamers at the distal ends of the dodecamer corresponding to the Lon ATPase and protease modules. The two barrels are bridged by six extended helical structures, which are modeled as six N domain dimers forming end-to-end interactions that mimic two-stranded, antiparallel coiled coils); Escherichia coli [Brown 2018]
- homooligomer (the subunits are formed by five successively connected domains, i.e., N-terminal domain, alpha-helical domain, nucleotide-binding domain, second alpha-helical domain, and proteolytic domain, domain organization, overview); Escherichia coli [Andrianova 2014]
- monomer (1 * 87400, calculated. Mixture of monomeric and larger oligomeric species, with increasing amounts of larger oligomers present at larger concentrations); Bacillus subtilis [Duman 2010]
- monomer (proteolytic domain in solution); Escherichia coli, Archaeoglobus fulgidus [Rotanova 2006]
- More domain organization of Lon protease, overview; Escherichia coli [Kudzhaev 2018]
- More eukaryotic Lon possesses three domains, an N-terminal domain, an ATPase domain and a proteolytic domain; Homo sapiens [Ambro 2014]
- More the lon protease of Pyrococcus abyssi is interupted by an intein. The intein splices essentially to completion when over-expressed in Escherichia coli. Blocking the first step of splicing with a Cys1 to Ala mutation or step two of splicing with a Ser+1 to Ala mutation leads to the accumulation of precursor. Substitution of Ser+1 with Thr results in precursor, whereas substitution to Cys results in efficient splicing. Prevention of step three of splicing by mutation of the intein C-terminal Asn333 to Ala results in the accumulation of precursor and branched-ester intermediate Pyrococcus abyssi; Pyrococcus abyssi [OBrien 2010]
- multimer (SDS-PAGE); Escherichia coli [Sonezaki 1994]
- multimer (x * 87000, calculated from DNA sequence); Escherichia coli [Chin 1988]

References:
[Chin 1988] Chin, D.T.; Goff, S.; Webster, T.; Smith, T.; Goldberg, A.L. Sequence of the lon gene in Escherichia coli. A heat-shock gene which encodes the ATP-dependent protease La (1988), J. Biol. Chem., 263, 11718-11728.
[Kutejova 1993] Kutejova, E.; Durcova, G.; Surovkova, E.; Kuzela, S. Yeast mitochondrial ATP-dependent protease: purification and comparison with the homologous rat enzyme and the bacterial ATP-dependent protease La (1993), FEBS Lett., 329, 47-50.
[Suzuki 1995] Suzuki, C.K.; Kutejova, E.; Suda, K. Analysis and purification of ATP-dependent mitochondrial lon protease of Saccharomyces cerevisiae (1995), Methods Enzymol., 260, 486-494.
[Sonezaki 1994] Sonezaki, S.; Konda, A.; Oba, T.; Ishii, Y.; Kato, Y.; Nakayama, H. Overproduction and purification of Lon protease from Escherichia coli using a maltose-binding protein fusion system (1994), Appl. Microbiol. Biotechnol., 42, 313-318.
[Roudiak 1998] Roudiak, S.G.; Seth, A.; Knipfer, N.; Shrader, T.E. The lon protease from Mycobacterium smegmatis: molecular cloning, sequence analysis, functional expression, and enzymatic characterization (1998), Biochemistry, 37, 377-386.
[Rudyak 2001] Rudyak, S.G.; Brenowitz, M.; Shrader, T.E. Mg2+-linked oligomerization modulates the catalytic activity of the Lon (La) protease from Mycobacterium smegmatis (2001), Biochemistry, 40, 9317-9323.
[Wagner 1997] Wagner, I.; van Dyck, L.; Savel'ev, A.S.; Neupert, W.; Langer, T. Autocatalytic processing of the ATP-dependent PIM1 protease: crucial function of a pro-region for sorting to mitochondria (1997), EMBO J., 16, 7317-7325.
[Birghan 2000] Birghan, C.; Mundt, E.; Gorbalenya, A.E. A non-canonical lon proteinase lacking the ATPase domain employs the ser-Lys catalytic dyad to exercise broad control over the life cycle of a double-stranded RNA virus (2000), EMBO J., 19, 114-123.
[Botos 2003] Botos, I.; Melnikov, E.E.; Cherry, S.; Tropea, J.E.; Khalatova, A.G.; Rasulova, F.; Dauter, Z.; Maurizi, M.R.; Rotanova, T.V.; Wlodawer, A.; Gustchina, A. The catalytic domain of E.coli Lon protease has a unique fold and a Ser-Lys dyad in the active site (2003), J. Biol. Chem., 279, 8140-8148.
[Teichmann 1996] Teichmann, U.; van Dyck, L.; Guiard, B.; Fischer, H.; Glockshuber, R.; Neupert, W.; Langer, T. Substitution of PIM1 protease in mitochondria by Escherichia coli Lon protease (1996), J. Biol. Chem., 271, 10137-10142.
[van Dijl 1998] van Dijl, J.M.; Kutejova, E.; Suda, K.; Perecko, D.; Schatz, G.; Suzuki, C.K. The ATPase and protease domains of yeast mitochondrial Lon: roles in proteolysis and respiration-dependent growth (1998), Proc. Natl. Acad. Sci. USA, 95, 10584-10589.
[Stahlberg 1999] Stahlberg, H.; Kutejova, E.; Suda, K.; Wolpensinger, B.; Lustig, A.; Schatz, G.; Engel, A.; Suzuki, C.K. Mitochondrial Lon of Saccharomyces cerevisiae is a ring-shaped protease with seven flexible subunits (1999), Proc. Natl. Acad. Sci. USA, 96, 6787-6790.
[Liu 2004] Liu, T.; Lu, B.; Lee, I.; Ondrovicova, G.; Kutejova, E.; Suzuki, C.K. DNA and RNA binding by the mitochondrial Lon protease is regulated by nucleotide and protein substrates (2004), J. Biol. Chem., 279, 13902-13910.
[Besche 2004a] Besche, H.; Zwickl, P. The Thermoplasma acidophilum Lon protease has a Ser-Lys dyad active site (2004), Eur. J. Biochem., 271, 4361-4365.
[Lee 2004a] Lee, A.Y.; Tsay, S.S.; Chen, M.Y.; Wu, S.H. Identification of a gene encoding Lon protease from Brevibacillus thermoruber WR-249 and biochemical characterization of its thermostable recombinant enzyme (2004), Eur. J. Biochem., 271, 834-844.
[Besche 2004b] Besche, H.; Tamura, N.; Tamura, T.; Zwickl, P. Mutational analysis of conserved AAA+ residues in the archaeal Lon protease from Thermoplasma acidophilum (2004), FEBS Lett., 574, 161-166.
[Lee 2004b] Lee, A.Y.; Hsu, C.H.; Wu, S.H. Functional domains of Brevibacillus thermoruber lon protease for oligomerization and DNA binding: role of N-terminal and sensor and substrate discrimination domains (2004), J. Biol. Chem., 279, 34903-34912.
[Botos 2005] Botos, I.; Melnikov, E.E.; Cherry, S.; Kozlov, S.; Makhovskaya, O.V.; Tropea, J.E.; Gustchina, A.; Rotanova, T.V.; Wlodawer, A. Atomic-resolution crystal structure of the proteolytic domain of Archaeoglobus fulgidus lon reveals the conformational variability in the active sites of lon proteases (2005), J. Mol. Biol., 351, 144-157.
[Park 2006] Park, S.C.; Jia, B.; Yang, J.K.; Van, D.L.; Shao, Y.G.; Han, S.W.; Jeon, Y.J.; Chung, C.H.; Cheong, G.W. Oligomeric structure of the ATP-dependent protease La (Lon) of Escherichia coli (2006), Mol. Cell, 21, 129-134.
[Vasilyeva 2004] Vasilyeva, O.V.; Martynova, N.Y.; Potapenko, N.A.; Ovchinnikova, T.V. Isolation and characterization of fragments of the ATP-dependent protease Lon from Escherichia coli obtained by limited proteolysis (2004), Russ. J. Bioorg. Chem., 30, 306-314.
[Frase 2006] Frase, H.; Hudak, J.; Lee, I. Identification of the proteasome inhibitor MG262 as a potent ATP-dependent inhibitor of the Salmonella enterica serovar Typhimurium Lon protease (2006), Biochemistry, 45, 8264-8274.
[Patterson-Ward 2007] Patterson-Ward, J.; Huang, J.; Lee, I. Detection and characterization of two ATP-dependent conformational changes in proteolytically inactive Escherichia coli Lon mutants by stopped flow kinetic techniques (2007), Biochemistry, 46, 13593-13605.
[Frase 2007] Frase, H.; Lee, I. Peptidyl boronates inhibit Salmonella enterica serovar Typhimurium Lon protease by a competitive ATP-dependent mechanism (2007), Biochemistry, 46, 6647-6657.
[Lee 2008] Lee, I.; Suzuki, C.K. Functional mechanics of the ATP-dependent Lon protease- lessons from endogenous protein and synthetic peptide substrates (2008), Biochim. Biophys. Acta, 1784, 727-735.
[Omi 2008] Omi, S.; Nakata, R.; Okamura-Ikeda, K.; Konishi, H.; Taniguchi, H. Contribution of peroxisome-specific isoform of Lon protease in sorting PTS1 proteins to peroxisomes (2008), J. Biochem., 143, 649-660.
[Lee 2006b] Lee, I.; Berdis, A.J.; Suzuki, C.K. Recent developments in the mechanistic enzymology of the ATP-dependent Lon protease from Escherichia coli: highlights from kinetic studies (2006), Mol. Biosyst., 2, 477-483.
[Rotanova 2006] Rotanova, T.V.; Botos, I.; Melnikov, E.E.; Rasulova, F.; Gustchina, A.; Maurizi, M.R.; Wlodawer, A. Slicing a protease: structural features of the ATP-dependent Lon proteases gleaned from investigations of isolated domains (2006), Protein Sci., 15, 1815-1828.
[Tsilibaris 2006] Tsilibaris, V.; Maenhaut-Michel, G.; Van Melderen, L. Biological roles of the Lon ATP-dependent protease (2006), Res. Microbiol., 157, 701-713.
[Mertova 2002] Mertova, J.; Almasiova, M.; Perecko, D.; Bilka, F.; Benesova, M.; Bezakova, L.; Psenak, M.; Kutejova, E. ATP-dependent Lon protease from maize mitochondria - comparison with the other Lon proteases (2002), Biologia, 57, 739-745.
[Takaya 2008] Takaya, A.; Tabuchi, F.; Tsuchiya, H.; Isogai, E.; Yamamoto, T. Negative regulation of quorum-sensing systems in Pseudomonas aeruginosa by ATP-dependent Lon protease (2008), J. Bacteriol., 190, 4181-4188.
[Melnikov 2008] Melnikov, E.E.; Andrianova, A.G.; Morozkin, A.D.; Stepnov, A.A.; Makhovskaya, O.V.; Botos, I.; Gustchina, A.; Wlodawer, A.; Rotanova, T.V. Limited proteolysis of E. coli ATP-dependent protease Lon - a unified view of the subunit architecture and characterization of isolated enzyme fragments (2008), Acta Biochim. Pol., 55, 281-296.
[Patterson-Ward 2009] Patterson-Ward, J.; Tedesco, J.; Hudak, J.; Fishovitz, J.; Becker, J.; Frase, H.; McNamara, K.; Lee, I. Utilization of synthetic peptides to evaluate the importance of substrate interaction at the proteolytic site of Escherichia coli Lon protease (2009), Biochim. Biophys. Acta, 1794, 1355-1363.
[Chen 2008] Chen, S.H.; Suzuki, C.K.; Wu, S.H. Thermodynamic characterization of specific interactions between the human Lon protease and G-quartet DNA (2008), Nucleic Acids Res., 36, 1273-1287.
[Sakr 2010] Sakr, S.; Cirinesi, A.M.; Ullers, R.S.; Schwager, F.; Georgopoulos, C.; Genevaux, P. Lon protease quality control of presecretory proteins in Escherichia coli and its dependence on the SecB and DnaJ (Hsp40) chaperones (2010), J. Biol. Chem., 285, 23506-23514.
[Coleman 2009] Coleman, J.L.; Katona, L.I.; Kuhlow, C.; Toledo, A.; Okan, N.A.; Tokarz, R.; Benach, J.L. Evidence that two ATP-dependent (Lon) proteases in Borrelia burgdorferi serve different functions (2009), PLoS Pathog., 5, e1000676.
[Garcia-Nafria 2010] Garcia-Nafria, J.; Ondrovicova, G.; Blagova, E.; Levdikov, V.M.; Bauer, J.A.; Suzuki, C.K.; Kutejova, E.; Wilkinson, A.J.; Wilson, K.S. Structure of the catalytic domain of the human mitochondrial Lon protease: proposed relation of oligomer formation and activity (2010), Protein Sci., 19, 987-999.
[An 2010] An, Y.J.; Lee, C.R.; Supangat, S.; Lee, H.S.; Lee, J.H.; Kang, S.G.; Cha, S.S. Crystallization and preliminary X-ray crystallographic analysis of Lon from Thermococcus onnurineus NA1 (2010), Acta Crystallogr. Sect. F, 66, 54-56.
[OBrien 2010] OBrien, K.M.; Schufreider, A.K.; McGill, M.A.; OBrien, K.M.; Reitter, J.N.; Mills, K.V. Mechanism of protein splicing of the Pyrococcus abyssi lon protease intein (2010), Biochem. Biophys. Res. Commun., 403, 457-461.
[Duman 2010] Duman, R.E.; Loewe, J. Crystal structures of Bacillus subtilis Lon protease (2010), J. Mol. Biol., 401, 653-670.
[Yang 2011] Yang, H.; Lee, J.; Cha, J.; Baik, H. Negative regulation of pathogenesis in Pseudomonas syringae pv. tabaci 11528 by ATP-dependent lon protease (2011), Mol. Cells, 32, 317-323.
[Li 2013] Li, J.K.; Liao, J.H.; Li, H.; Kuo, C.I.; Huang, K.F.; Yang, L.W.; Wu, S.H.; Chang, C.I. The N-terminal substrate-recognition domain of a LonC protease exhibits structural and functional similarity to cytosolic chaperones (2013), Acta Crystallogr. Sect. D, 69, 1789-1797.
[Nakajima 2012] Nakajima, A.; Aono, T.; Tsukada, S.; Siarot, L.; Ogawa, T.; Oyaizu, H. Lon protease of Azorhizobium caulinodans ORS571 is required for suppression of reb gene expression (2012), Appl. Environ. Microbiol., 78, 6251-6261.
[Ambro 2014] Ambro, L.; Pevala, V.; Ondrovicova, G.; Bellova, J.; Kunova, N.; Kutejova, E.; Bauer, J. Mutations to a glycine loop in the catalytic site of human Lon changes its protease, peptidase and ATPase activities (2014), FEBS J., 281, 1784-1797.
[Kereiche 2014] Kereiche, S.; Kovacik, L.; Pevala, V.; Ambro, L.; Bellova, J.; Kutejova, E.; Raska, I. Three-dimensional reconstruction of the S885A mutant of human mitochondrial Lon protease (2014), Folia Biol. (Praha), 60 Suppl 1, 62-65.
[Smakowska 2014] Smakowska, E.; Czarna, M.; Janska, H. Mitochondrial ATP-dependent proteases in protection against accumulation of carbonylated proteins (2014), Mitochondrion, 19, 245-251.
[Wohlever 2014] Wohlever, M.L.; Baker, T.A.; Sauer, R.T. Roles of the N domain of the AAA+ Lon protease in substrate recognition, allosteric regulation and chaperone activity (2014), Mol. Microbiol., 91, 66-78.
[Vieux 2013] Vieux, E.F.; Wohlever, M.L.; Chen, J.Z.; Sauer, R.T.; Baker, T.A. Distinct quaternary structures of the AAA+ Lon protease control substrate degradation (2013), Proc. Natl. Acad. Sci. USA, 110, E2002-E2008.
[Andrianova 2014] Andrianova, A.; Kudzhaev, A.; Serova, O.; Dergousova, N.; Rotanova, T. Role of alpha-helical domains in functioning of ATP-dependent Lon protease of Escherichia coli (2014), Russ. J. Bioorg. Chem., 40, 620-627.
[Kudzhaev 2017] Kudzhaev, A.; Andrianova, A.; Dubovtseva, E.; Serova, O.; Rotanova, T. Role of the inserted alpha-helical domain in E. coli ATP-dependent lon protease function (2017), Acta Naturae, 9, 75-81 .
[Pei 2016] Pei, J.; Yan, J.; Jiang, Y. Characterization of the ATP-dependent Lon-like protease in Methanobrevibacter smithii (2016), Archaea, 2016, 5759765 .
[Pinti 2016] Pinti, M.; Gibellini, L.; Nasi, M.; De Biasi, S.; Bortolotti, C.A.; Iannone, A.; Cossarizza, A. Emerging role of Lon protease as a master regulator of mitochondrial functions (2016), Biochim. Biophys. Acta, 1857, 1300-1306 .
[Fishovitz 2017] Fishovitz, J.; Sha, Z.; Chilakala, S.; Cheng, I.; Xu, Y.; Lee, I. Utilization of mechanistic enzymology to evaluate the significance of ADP binding to human Lon protease (2017), Front. Mol. Biosci., 4, 47 .
[Karlowicz 2017] Karlowicz, A.; Wegrzyn, K.; Gross, M.; Kaczynska, D.; Ropelewska, M.; Siemiatkowska, M.; Bujnicki, J.M.; Konieczny, I. Defining the crucial domain and amino acid residues in bacterial Lon protease for DNA binding and processing of DNA-interacting substrates (2017), J. Biol. Chem., 292, 7507-7518 .
[An 2015] An, Y.J.; Na, J.H.; Kim, M.I.; Cha, S.S. Structural basis for the ATP-independent proteolytic activity of LonB proteases and reclassification of their AAA+ modules (2015), J. Microbiol., 53, 711-717 .
[Zhou 2018] Zhou, X.; Teper, D.; Andrade, M.O.; Zhang, T.; Chen, S.; Song, W.Y.; Wang, N. A phosphorylation switch on Lon protease regulates bacterial type III secretion system in host (2018), mBio, 9, e02146-17 .
[Brown 2018] Brown, B.L.; Vieux, E.F.; Kalastavadi, T.; Kim, S.; Chen, J.Z.; Baker, T.A. N domain of the Lon AAA+ protease controls assembly and substrate choice (2018), Protein Sci., 28, 1239-1251 .
[Arends 2018] Arends, J.; Griego, M.; Thomanek, N.; Lindemann, C.; Kutscher, B.; Meyer, H.E.; Narberhaus, F. An integrated proteomic approach uncovers novel substrates and functions of the Lon protease in Escherichia coli (2018), Proteomics, 18, e1800080 .
[Kudzhaev 2015] Kudzhaev, A.; Andrianova, A.; Serova, O.; Arkhipova, V.; Dubovtseva, E.; Rotanova, T. The effect of mutations in the inserted domain of ATP-dependent Lon protease from E. coli on the enzyme function (2015), Russ. J. Bioorg. Chem., 41, 518-524 .
[Spiridonova 2015] Spiridonova, V.; Kudzhaev, A.; Melnichuk, A.; Gainutdinov, A.; Andrianova, A.; Rotanova, T. Interaction of DNA aptamers with the ATP-dependent Lon protease from Escherichia coli (2015), Russ. J. Bioorg. Chem., 41, 626-630 .
[Kudzhaev 2018] Kudzhaev, A.; Dubovtseva, E.; Serova, O.; Andrianova, A.; Rotanova, T. Effect of the deletion of the (173-280) fragment of the inserted alpha-helical domain on the functional properties of ATP-dependent Lon protease from E. coli (2018), Russ. J. Bioorg. Chem., 44, 518-527 .
[Kereiche 2016] Kereiche, S.; Kovacik, L.; Bednar, J.; Pevala, V.; Kunova, N.; Ondrovicova, G.; Bauer, J.; Ambro, L.; Bellova, J.; Kutejova, E.; Raska, I. The N-terminal domain plays a crucial role in the structure of a full-length human mitochondrial Lon protease (2016), Sci. Rep., 6, 33631 .
[Lin 2016] Lin, C.C.; Su, S.C.; Su, M.Y.; Liang, P.H.; Feng, C.C.; Wu, S.H.; Chang, C.I. Structural insights into the allosteric operation of the Lon AAA+ protease (2016), Structure, 24, 667-675 .
[Su 2016] Su, S.C.; Lin, C.C.; Tai, H.C.; Chang, M.Y.; Ho, M.R.; Babu, C.S.; Liao, J.H.; Wu, S.H.; Chang, Y.C.; Lim, C.; Chang, C.I. Structural basis for the magnesium-dependent activation and hexamerization of the Lon AAA+ protease (2016), Structure, 24, 676-686 .